Curated lipid reactions of one Homo sapiens enzyme (SwissLipids):

- 1-hexadecanoyl-2-(9Z-octadecenoyl)-sn-glycero-3-phosphocholine + H2O => (9Z)-octadecenoate + H+ + 1-hexadecanoyl-sn-glycero-3-phosphocholine [RHEA:38780]
- 1-hexadecanoyl-2-(9Z-octadecenoyl)-sn-glycero-3-phospho-(1'-sn-glycerol) + H2O => H+ + (9Z)-octadecenoate + 1-hexadecanoyl-sn-glycero-3-phospho-(1'-sn-glycerol) [RHEA:40920]

This is PLA2G1B (Phospholipase A2, P04054), Homo sapiens.